Cd3e (MGI:MGI:88332)
GO-CAM causal activity model. Organism: Mus musculus.

Annotated activities:
- Cd3e acts causally upstream of or within T cell costimulation [PMID 23793062]
- Cd3e acts causally upstream of or within positive regulation of interleukin-4 production [PMID 11894097]
- Cd3e acts causally upstream of or within apoptotic signaling pathway (occurs in immature alpha-beta T cell) [PMID 8666928]
- Cd3e acts causally upstream of or within positive regulation of alpha-beta T cell proliferation [PMID 14973438, PMID 8125140]
- Cd3e acts causally upstream of or within positive regulation of peptidyl-tyrosine phosphorylation [PMID 10485657]
- Cd3e acts causally upstream of or within positive regulation of type II interferon production [PMID 11894097]
- Cd3e acts causally upstream of or within cell surface receptor signaling pathway (occurs in thymus; occurs in T cell) [PMID 7630421]
- Cd3e acts causally upstream of or within lymphocyte activation [PMID 15843560]
- Cd3e acts causally upstream of or within positive regulation of T cell activation [PMID 12874832]
- Cd3e acts causally upstream of or within positive regulation of interleukin-2 production [PMID 12874832]
- Cd3e acts causally upstream of or within positive regulation of T cell proliferation [PMID 12874832]
- Cd3e acts causally upstream of or within positive regulation of T cell anergy [PMID 14973438]
- Cd3e acts causally upstream of or within negative regulation of smoothened signaling pathway [PMID 10981962]
- Cd3e acts causally upstream of or within positive regulation of calcium-mediated signaling [PMID 7630421, PMID 8943715]
- Cd3e acts causally upstream of or within cell surface receptor signaling pathway (occurs in T cell) [PMID 8943715]
- Cd3e acts causally upstream of or within negative thymic T cell selection [PMID 7630421]
- Cd3e acts causally upstream of or within T cell receptor signaling pathway (occurs in T cell) [PMID 10485657]
- Cd3e has protein binding; input Zap70 [PMID 8196616]
- Cd3e has protein binding; input Cd247 [PMID 11390434]
- Cd3e has protein binding; input Fyn [PMID 8196616]
Other statements:
- Cd3e (located in cell-cell junction) [PMID 23793062]
- Cd3e (located in external side of plasma membrane (part of CD4-positive, alpha-beta T cell)) [PMID 8125140]
- Cd3e (located in external side of plasma membrane (part of T cell)) [PMID 15368291]
- Cd3e (located in external side of plasma membrane (part of T cell; part of thymus)) [PMID 7630421]
- Cd3e (located in external side of plasma membrane (part of blood cell)) [PMID 20660734]
- Cd3e (located in external side of plasma membrane (part of leukocyte)) [PMID 20709950]
- Cd3e (located in external side of plasma membrane) [PMID 22732588]
- Cd3e (located in immunological synapse (part of CD4-positive, alpha-beta T cell)) [PMID 14635057]
- Cd3e (located in plasma membrane) [GO_REF:0000008]
- Cd3e (part of T cell receptor complex) [GO_REF:0000008]
- Cd3e (part of alpha-beta T cell receptor complex (part of T cell)) [PMID 9208839]
- Cd3e (part of alpha-beta T cell receptor complex (part of alpha-beta T cell)) [PMID 9064344]